Curated chemical-gene interactions, Comparative Toxicogenomics Database
Organism: Homo sapiens

The compound results in increased expression of mRNA:
- CDKN2A, CEBPA, CEBPD, CREM, DDIT3, ECSIT, EGR1, EHMT1, ELK1, ETS2, FOXL2, HMGB1, IRF8, JUNB, KDM5B, MRTFA, MRTFB, MXD1, MXI1, NFE2L2, NFKB1, NUPR1, PGR, PPARA, PPRC1, RB1, RELA, SMARCB1, TCF3, TFEB, TP53 (PMID 37406967)

The compound results in decreased expression of mRNA:
- BMAL1, BRD4, CCND1, E2F2, E2F3, ESR1, FOXM1, GLI2, HOXA9, KDM1A, MED1, MYB, MYBL2, MYC, MYCN, NEUROG1, NFIL3, NR5A2, RARA, STAT5B, TAL1, TBX2 (PMID 37406967)

The compound results in decreased expression of protein:
- CHEK1, FOXM1, KDM1A, MYC, PML, RARA (PMID 37406967)

The compound results in increased expression of protein:
- CASP1, CASP3, CDKN2A, ITGAM, TP53 (PMID 37406967)

The compound results in decreased activity of protein:
- CHEK1 (PMID 23897988)

The compound results in increased phosphorylation of protein:
- H2AX (PMID 37406967)

Interactions in context:
- benzoylcarbonyl-aspartyl-glutamyl-valyl-aspartyl-fluoromethyl ketone inhibits the reaction [the compound results in increased expression of CASP1 protein] (PMID 37406967)
- benzoylcarbonyl-aspartyl-glutamyl-valyl-aspartyl-fluoromethyl ketone inhibits the reaction [the compound results in increased degradation of and results in decreased expression of PML protein mutant form] (PMID 37406967)
- benzyloxycarbonyltyrosyl-valyl-alanyl-aspartic acid fluoromethyl ketone inhibits the reaction [the compound results in increased degradation of and results in decreased expression of PML protein mutant form] (PMID 37406967)
- the compound results in increased degradation of and results in decreased expression of PML protein mutant form (PMID 37406967)

Effects on cell and tissue processes:
- [the compound co-treated with Tetradecanoylphorbol Acetate] results in increased granulocyte activation, in Bone Marrow, Cell Line, Tumor (PMID 37406967)
- the compound inhibits the reaction [Irinotecan results in increased negative regulation of mitotic cell cycle], in Bone and Bones, Epithelial Cells, Cell Line, Tumor (PMID 22510560)
- the compound inhibits the reaction [Irinotecan results in increased negative regulation of mitotic cell cycle], in HCT116 Cells (PMID 22510560)

Compound: MK-8776 (MeSH C559815)
